Pathway figure: NFKB pathway: IKBs bind to functional NF-kB transcription factors (p50/p60) in cytoplasm in absence of stimuli and prevent their nuclear translocation
Paper: Modulation of host cell signaling pathways as a therapeutic approach in periodontal disease. João Antonio Chaves de SOUZA, et al. J Appl Oral Sci. 2012 Mar-Apr;20(2):128-138. PMC3894752, F2

Caption: NF-κB pathway: IκBs bind to functional NF-kB transcription factors (p50/p60) in cytoplasm in absence of stimuli and prevent their nuclear translocation. Signaling through TNF receptor (TNFR), IL-1 receptor (IL-1R), or toll-like receptor (TLR) can activate a cascade that involves the recruitment of MYD88 (myeloid differentiation primary response gene 88) and IRAK (interleukin-1-receptor associated kinase). Activation of IRAK results in the phosphorylation of TNF-receptor associated factor 6 (TRAF6), leading to transforming growth factor-β-activated kinase 1 (TAK1) activation, which, in turn, is required for IκB kinase complex (IKK) phosphorylation. IKK then phosphorylates the IκBα protein, which results in ubiquitination, dissociation of IκBα from NF-κB and degradation of IκBα by the proteosome. The NF-κB protein then translocates to the nucleus where it binds to its specific DNA and initiates transcription of multiples genes. The IKK inhibitor, BMS-345541 prevents IκBα degradation and therefore activation of NF-κB
